AT1 receptor signaling pathways in the cardiovascular system
AT1 receptor signaling pathways in the cardiovascular system. Tatsuo Kawai, et al. Pharmacol Res. ;125(Pt A):4-13. PMC5607088, Figure 2

The AT1 receptor interacts with heterotrimeric G proteins and activates Rho/ROCK pathway via RhoGEF. Through this pathway, AT1 receptor stimulates cellular contraction via MLC by inhibition of MLCP, cellular proliferation/hypertrophy via JNK, and inflammation via PAI-1/MCP-1. MLC: myosin light chain; MLCP: MLC phosphatase.
